Enzyme: coenzyme F420 hydrogenase
EC 1.12.98.1
Class: Oxidoreductases > Acting on hydrogen as donor > With other, known, physiological acceptors
Systematic name: hydrogen:coenzyme F420 oxidoreductase
Also called: 8-hydroxy-5-deazaflavin-reducing hydrogenase; F420-reducing hydrogenase; coenzyme F420-dependent hydrogenase

Reaction
* H2 + oxidized coenzyme F420 = reduced coenzyme F420

Reactions in KEGG
* Coenzyme F420 + Hydrogen <=> Reduced coenzyme F420 (R03025)

Substrates
* H2; oxidized coenzyme F420

Products
* reduced coenzyme F420

Pathways
* Methane metabolism (map00680)
* Metabolic pathways (map01100)
* Microbial metabolism in diverse environments (map01120)

Comment
* An iron-sulfur flavoprotein (FAD) containing nickel. The enzyme from some sources contains selenocysteine. The enzyme also reduces the riboflavin analogue of F420, flavins and methyl viologen, but to a lesser extent. The hydrogen acceptor coenzyme F420 is a deazaflavin derivative.

Orthologs
* coenzyme F420 hydrogenase subunit gamma (frhG, K00443)
* coenzyme F420 hydrogenase subunit alpha (frhA, K00440)
* coenzyme F420 hydrogenase subunit beta (frhB, K00441)

History
* EC 1.12.98.1 created 1989 as EC 1.12.99.1, transferred 2002 to EC 1.12.98.1

References
* Adams MW et al. Hydrogenase. Biochim Biophys Acta 594:105-76 (1980) PMID:6786341
* Yamazaki S. A selenium-containing hydrogenase from Methanococcus vannielii. Identification of the selenium moiety as a selenocysteine residue. J Biol Chem 257:7926-9 (1982) PMID:6211447
* Fox JA et al. 8-Hydroxy-5-deazaflavin-reducing hydrogenase from Methanobacterium thermoautotrophicum: 1. Purification and characterization. Biochemistry 26:4219-27 (1987) PMID:3663585
* Muth E et al. Purification and characterization of an 8-hydroxy-5-deazaflavin-reducing hydrogenase from the archaebacterium Methanococcus voltae. Eur J Biochem 169:571-7 (1987) PMID:3121317
* Baron SF and Ferry JG. Purification and properties of the membrane-associated coenzyme F420-reducing hydrogenase from Methanobacterium formicicum. J Bacteriol 171:3846-53 (1989) PMID:2738024
